Biosynthesis of feglymycin in Streptomyces sp. DSM 11171

Organism: Streptomyces sp. DSM 11171 (NCBI taxon 1740725)
Biosynthetic class: NRPS, Type I
Locus: KT809366.1
Annotation: completeness unknown, quality questionable.

Compounds
- feglymycin: C95H97N13O30, 1899.6464 Da; SMILES CC(C)C(NC(=O)C(NC(=O)C(N)C1=CC=C(O)C=C1)C1=CC(O)=CC(O)=C1)C(=O)NC(C(=O)NC(C(=O)NC(C(=O)NC(C(=O)NC(C(=O)NC(C(C)C)C(=O)NC(C(=O)NC(C(=O)NC(CC1=CC=CC=C1)C(=O)NC(CC(O)=O)C(O)=O)C1=CC=C(O)C=C1)C1=CC(O)=CC(O)=C1)C1=CC(O)=CC(O)=C1)C1=CC=C(O)C=C1)C1=CC(O)=CC(O)=C1)C1=CC=C(O)C=C1)C1=CC(O)=CC(O)=C1; bioactivity: antibacterial, antiviral; database ids npatlas:NPA02530

Assembly line
Modules named Unk have no recorded position, so they may be out of order or listed twice.
Module Unk01 on fegQ (NRPS type1): adenylation selecting 4-hydroxyphenylglycine [Structure-based inference [PMID 26515424]]
Module Unk02 on fegQ (NRPS type1): adenylation selecting 3,5-dihydroxyphenylglycine [Structure-based inference [PMID 26515424]]
Module Unk03 on fegQ (NRPS type1): adenylation selecting valine [Structure-based inference; Sequence-based prediction]
Module Unk04 on fegQ (NRPS type1): adenylation selecting 3,5-dihydroxyphenylglycine [Structure-based inference [PMID 26515424]]
Module Unk05 on fegR (NRPS type1): adenylation selecting 4-hydroxyphenylglycine [Structure-based inference; Sequence-based prediction]
Module Unk06 on fegR (NRPS type1): adenylation selecting 3,5-dihydroxyphenylglycine [Structure-based inference [PMID 26515424]]
Module Unk07 on fegR (NRPS type1): adenylation selecting 4-hydroxyphenylglycine [Structure-based inference; Sequence-based prediction]
Module Unk08 on fegR (NRPS type1): adenylation selecting 3,5-dihydroxyphenylglycine [Structure-based inference [PMID 26515424]]
Module Unk09 on fegR (NRPS type1): adenylation selecting valine [Structure-based inference; Sequence-based prediction]
Module Unk10 on fegR (NRPS type1): adenylation selecting 3,5-dihydroxyphenylglycine [Structure-based inference [PMID 26515424]]
Module Unk11 on fegS (NRPS type1): adenylation selecting 4-hydroxyphenylglycine [Structure-based inference; Sequence-based prediction]
Module Unk12 on fegS (NRPS type1): adenylation selecting phenylalanine [Structure-based inference; Sequence-based prediction]
Module Unk13 on fegS (NRPS type1): adenylation selecting aspartic acid [Structure-based inference; Sequence-based prediction]

Genes, in cluster order
- fegA (ALK27898.1): putative 3-deoxy-D-arabinoseheptulosonate 7-phosphate synthase
- fegB (ALK27899.1): putative transcriptional regulator
- fegC (ALK27900.1): hydroxymandelate oxidase
- fegD (ALK27901.1): putative hydroxymandelate synthase
- fegE (ALK27902.1): putative prephenate dehydrogenase
- fegF (ALK27903.1): putative LuxR regulatory protein. predicted role: regulatory
- fegG (ALK27904.1): putative hydroxyphenylglycine aminotransferase/hydroxymandelate oxidase fusion protein. predicted role: biosynthetic, additional; domain order Aminotran_1_2
- fegH (ALK27905.1): putative 3,5-dihydroxyphenylacetyl-CoA Synthetase. predicted role: biosynthetic; domains Chal_sti_synt_N, Chal_sti_synt_C
- fegI (ALK27906.1): putative enoyl-CoA hydratase. predicted role: biosynthetic, additional; domain order ECH
- fegJ (ALK27907.1): putative 3,5-dihydroxyphenylacetyl-CoA oxygenase. predicted role: biosynthetic, additional; domain order ECH
- fegK (ALK27908.1): putative enoyl-CoA hydratase. predicted role: biosynthetic, additional; domain order ECH
- fegL (ALK27909.1): putative alpha/beta hydrolase. predicted role: biosynthetic, additional; domains PF00561, Abhydrolase_6
- fegM (ALK27910.1): putative histidine kinase. predicted role: regulatory
- fegN (ALK27911.1): putative two component transcription regulator. predicted role: regulatory
- fegO (ALK27912.1): putative antibiotic synthesis protein MbtH. predicted role: biosynthetic, additional
- fegP (ALK27913.1): putative ABC transporter. predicted role: transport
- fegQ (ALK27914.1): non-ribosomal peptide synthase. predicted role: biosynthetic; domain order AMP-binding - PCP - Epimerization - TIGR01720 - Cglyc - AMP-binding - PCP - Epimerization - TIGR01720 - Cglyc - AMP-binding - PCP - Condensation_LCL - AMP-binding - PCP - Epimerization - TIGR01720
- fegR (ALK27915.1): non-ribosomal peptide synthase. predicted role: biosynthetic; domain order Cglyc - AMP-binding - PCP - Condensation_LCL - AMP-binding - PCP - Epimerization - TIGR01720 - Cglyc - AMP-binding - PCP - Condensation_LCL - AMP-binding - PCP - Epimerization - TIGR01720 - Cglyc - AMP-binding - PCP - Condensation_LCL - AMP-binding - PCP - Epimerization - TIGR01720 - NRPS-COM_Cterm
- fegS (ALK27916.1): non-ribosomal peptide synthase. predicted role: biosynthetic; domain order Cglyc - AMP-binding - PCP - Condensation_LCL - AMP-binding - PCP - Condensation_LCL - AMP-binding - PCP - Thioesterase

References: PMID 26515424